# QorR regulon

Organism: Enterobacter sp. 638
Source: RegPrecise 3
Regulator type: Transcription factor
Regulation mode: repressor
Size: 2 genes in 2 operons
Method: comparative genomics reconstruction; positions are relative to the first gene's start codon

Regulated operons:
- qorR. Site: TAACTAACTTATAGTAAGTAC at -37 (score 6.3). Genes: qorR (Ent638_0384): Redox-sensing transcriptional regulator QorR, HxlR family.
- qorB. Site: GTACTTACTATAAGTTAGTTA at -67 (score 6.3). Genes: qorB (Ent638_0383): Quinone oxidoreductase 2, NAD(P)H dependent (EC 1.6.5.2).

Biological process: Energy metabolism
Regulator family: HxlR
Regulator locus tag: Ent638_0384
Regulog: QorR - Enterobacteriales
